Ortholog: alpha-D-xyloside xylohydrolase
KEGG ortholog K15925
Symbol: XYL1
EC: 3.2.1.177

Functional classification
* KEGG Orthology (KO) > Not Included in Pathway or Brite > Unclassified: metabolism > Enzymes with EC numbers
* Enzymes > 3. Hydrolases > 3.2  Glycosylases > 3.2.1  Glycosidases, i.e. enzymes that hydrolyse O- and S-glycosyl compounds > 3.2.1.177  alpha-D-xyloside xylohydrolase

Genes in model organisms
* Arabidopsis thaliana (thale cress): XYL1, AT3G45940
* Oryza sativa japonica (Japanese rice): 4325976

Cross-references
* CAZy: GH31

References
* Iglesias N et al. Apoplastic glycosidases active against xyloglucan oligosaccharides of Arabidopsis thaliana. Plant Cell Physiol 47:55-63 (2006) doi:10.1093/pcp/pci223
